MNXR137608: acyl-[acyl-carrier-protein] synthetase (n-C15:0)

Reaction: diphosphate (MNXM11) + AMP (MNXM728294) + iso-C15:0 ACP (MNXM8750) = fa3 (MNXM3272) + ATP (MNXM3) + ACP (MNXM740696)
Not balanced or not checked.
EC numbers: 6.2.1.20 (long-chain-fatty-acid--[acyl-carrier-protein] ligase)

The same reaction in each source database:
- ModelSEED rxn13651 (acyl-[acyl-carrier-protein] synthetase (n-C15:0); AACPS11): ATP + fa3 + ACP = PPi + AMP + iso-C15:0 ACP
